IMP biosynthesis via salvage pathway in Lactococcus lactis subsp. lactis (strain IL1403) (Streptococcus lactis)

Class: Purine metabolism

Sub-pathway: IMP from hypoxanthine
Step 1 of 1: Hypoxanthine-guanine phosphoribosyltransferase, gene hpt (LL0020), UniProt Q02522, EC 2.4.2.8
  hypoxanthine + 5-phospho-alpha-D-ribose 1-diphosphate => IMP + diphosphate [RHEA:17973]
  guanine + 5-phospho-alpha-D-ribose 1-diphosphate => GMP + diphosphate [RHEA:25424]
  Cofactors: Mg(2+)
  Location: Cytoplasm
  Evidence for the pathway: by similarity
